Cannabinoid CB1 Receptor-Dependent Long-Term Depression in Autaptic Excitatory Neurons
Cannabinoid CB1 Receptor-Dependent Long-Term Depression in Autaptic Excitatory Neurons. Ryan Kellogg, et al. J Neurophysiol. 2009 Aug;102(2):1160-1171. PMC2724344, F9

Schematic representation of autLTD. Schematic representation of pre- (upper) and postsynaptic (lower) terminals of an autaptic hippocampal neuron with a hypothesized sequence of events leading to autLTD. Low-frequency stimulus (LFS) results in sustained release of glutamate, which acting postsynaptically on either or both metabo- and ionotropic glutamate receptors, produces endocannabinoids (likely 2-AG) via activation of DAG lipase. 2AG retrogradely crosses the synapse, activating presynaptic CB1 receptors. Approximately 3 min of CB1 receptor activation is then sufficient to induce autLTD via a nontraditional pathway independent of Gs or Gi/o G proteins. After this, CB1 receptors remain activated either because cannabinoids loiter presynaptically or because CB1 has been switched to a continuously active mode. Downstream of CB1, activation of Gq-proteins is most consistent given the requirements for PLC and filled calcium stores and represents a favored mode of action. Protein synthesis is required for autLTD while MEK (and presumably extracellular signal-regulated receptor kinase) activation are also needed, likely via PLC activation. The ultimate mode of action involves a reduction in presynaptic release probability.
